Pathway figure: NAMPT-Mediated Salvage Synthesis of NAD+ Controls Morphofunctional Changes of Macrophages
Paper: NAMPT-Mediated Salvage Synthesis of NAD+ Controls Morphofunctional Changes of Macrophages. Gerda Venter, et al. PLoS One. 2014;9(5):e97378. PMC4019579, Figure 8
Text mining of the figure suggests these Homo sapiens genes: NAMPT, TLR4, CDC42, RHOA, RHO, LIMK2

Caption: NAD+ is required to sustain high glycolytic activity in macrophages. Metabolism of glucose yields cellular ATP which is loaded onto G-actin monomers by profilin before incorporation into an actin filament, or used to activate the Arp2/3 complex. ATP also binds to Rho GTPase Rho A, which in turn also stimulates actin polymerization (pink arrows). LPS stimulation induces the expression of the NAD+ synthesizing enzyme NAMPT (turquoise arrows). NAMPT-mediated NAD+synthesis may regulate actin dynamics by activating Cdc42 (green arrows) or by influencing cellular metabolism and, thereby, intracellular pH and cofilin activity (purple arrows). Alternatively, NAMPT may control redox regulation of the actin cytoskeleton via mical or NADPH oxidase by regulating NADPH levels (orange arrows). GLUT, glucose transporter; NOX, NADPH oxidase; PPP, pentose phosphate pathway; ROS, reactive oxygen species; SSH-1L, slingshot-1L; TLR4, toll-like receptor 4.
